BioModels MODEL1006230010: Cloutier2009_EnergyMetabolism_ModelA

Publication: PMID 19828503

This a model from the article:
The control systems structures of energy metabolism.
Cloutier M, Wellstead P. J R Soc Interface 2010 Apr 6;7(45):651-65 19828503 ,
Abstract:
The biochemical regulation of energy metabolism (EM) allows cells to modulate their energetic output depending on available substrates and requirements. To this end, numerous biomolecular mechanisms exist that allow the sensing of the energetic state and corresponding adjustment of enzymatic reaction rates. This regulation is known to induce dynamic systems properties such as oscillations or perfect adaptation. Although the various mechanisms of energy regulation have been studied in detail from many angles at the experimental and theoretical levels, no framework is available for the systematic analysis of EM from a control systems perspective. In this study, we have used principles well known in control to clarify the basic system features that govern EM. The major result is a subdivision of the biomolecular mechanisms of energy regulation in terms of widely used engineering control mechanisms: proportional, integral, derivative control, and structures: feedback, cascade and feed-forward control. Evidence for each mechanism and structure is demonstrated and the implications for systems properties are shown through simulations. As the equivalence between biological systems and control components presented here is generic, it is also hypothesized that our work could eventually have an applicability that is much wider than the focus of the current study.
This model was taken from the CellML repository and automatically converted to SBML.
The original model was: Cloutier M, Wellstead P. (2009) - version=1.0
The original CellML model was created by:
Catherine Lloyd
The University of Auckland


Rules and equations
- d(F6P)/dt = V_hk - (V_pfk - V_pfk2)
- d(F26P)/dt = V_pfk2
- d(GAP)/dt = 2 * V_pfk - V_pk
- d(PYR)/dt = V_pk - (V_op + V_ldh)
- d(LAC)/dt = 2.25 * V_ldh + V_lac
- d(ATP)/dt = (2 * V_pk + 15 * V_op + V_ck - (V_hk + V_pfk + V_pfk2 + V_ATPase)) * (1 - dAMP_dATP)^(-1)
- d(PCr)/dt = -V_ck
- V_hk = Vmax_hk * ATP / (ATP + Km_ATP_hk) * (1 + (F6P / KI_F6P)^4)^(-1)
- V_pk = Vmax_pk * GAP / (GAP + Km_GAP_pk) * ADP / (ADP + Km_ADP_pk) * 0.1104
- V_op = Vmax_op * PYR / (PYR + Km_PYR_op) * ADP / (ADP + Km_ADP_op) * 1 / (1 + 0.1 * 24)
- V_ldh = kf_ldh * PYR - kr_ldh * LAC
- V_ck = kf_ck * PCr * ADP - kr_ck * Cr * ATP
- Cr = PCrtot - PCr
- V_lac = Vlac_0 * (1 + v_stim * K_LAC) - K_LAC_eff * LAC
- ADP = ATP / 2 * (-Q_adk + sqrt(u))
- u = Q_adk^2 + 4 * Q_adk * (ANP / ATP - 1)
- dAMP_dATP = -1 + Q_adk / 2 + -0.5 * sqrt(u) + Q_adk * ANP / (ATP * sqrt(u))
- AMP = ANP - (ATP + ADP)
- ATP_inh = ((1 + nATP * ATP / KI_ATP) / (1 + ATP / KI_ATP))^4
- AMP_act = ((1 + AMP / Ka_AMP) / (1 + nAMP * AMP / Ka_AMP))^4
- v_stim = stim * (v1_n + v2_n * (time - to) / t_n_stim * exp(-(time - to) * unitpulseSB / t_n_stim)) * unitpulseSB
- V_ATPase = Vmax_ATPase * ATP / (ATP + Km_ATP) * (1 + v_stim)
- unitpulseSB = {1 if time >= to and time <= to + tend; otherwise 0}
- AMP_pfk2 = (AMP / Kamp_pfk2)^nh_amp / (1 + (AMP / Kamp_pfk2)^nh_amp)
- V_pfk = Vmax_pfk * F6P / (F6P + Km_F6P_pfk) * ATP / (ATP + Km_ATP_pfk) * F26P / (F26P + Km_F26P_pfk) * ATP_inh * AMP_act
- V_pfk2 = Vmaxf_pfk2 * ATP / (ATP + Km_ATP_pfk2) * F6P / (F6P + Km_F6P_pfk2) * AMP_pfk2 - Vmaxr_pfk2 * F26P / (F26P + Km_F26P_pfk2)

Parameters
F6P = 0.2; F26P = 0.001; GAP = 0.0405; PYR = 0.1; LAC = 0.5; ATP = 2.402; PCr = 18.14; Vmax_hk = 2.5; Km_ATP_hk = 0.5; KI_F6P = 0.068; Vmax_pfk = 3.85; Km_ATP_pfk = 0.05
Km_F6P_pfk = 0.18; Km_F26P_pfk = 0.01; Vmaxf_pfk2 = 0; Vmaxr_pfk2 = 0; Km_ATP_pfk2 = 0.05; Km_F6P_pfk2 = 0.01; Km_F26P_pfk2 = 0.0001; Vmax_pk = 5; Km_ADP_pk = 0.005; Km_GAP_pk = 0.4; Vmax_op = 1; Km_ADP_op = 0.005
Km_PYR_op = 0.5; kf_ldh = 0; kr_ldh = 0; kf_ck = 0; kr_ck = 0; PCrtot = 20; Vmax_ATPase = 0.9355; Km_ATP = 0.5; Vlac_0 = 0.355; K_LAC_eff = 0.71; K_LAC = 0.641; nATP = 0.4
KI_ATP = 1; nAMP = 0.5; Ka_AMP = 0.05; stim = 1; to = 50; tend = 200; v1_n = 0.5; v2_n = 0; t_n_stim = 2; ANP = 2.51; Q_adk = 0.92; Kamp_pfk2 = 0.005
nh_amp = 2